5-deoxy-glucuronate isomerase
KEGG ortholog K03337
Symbol: iolB
EC: 5.3.1.30

## Reactions catalysed
* 5-Deoxy-D-glucuronate <=> 2-Deoxy-5-keto-D-gluconic acid (R08503)

## Pathways
* Inositol phosphate metabolism (map00562)
* Metabolic pathways (map01100)
* Microbial metabolism in diverse environments (map01120)

## Functional classification
* Enzymes > 5. Isomerases > 5.3  Intramolecular oxidoreductases > 5.3.1  Interconverting aldoses and ketoses, and related compounds > 5.3.1.30  5-deoxy-glucuronate isomerase

## Genes in model organisms
* Bacillus subtilis subsp. subtilis 168: iolB

## Cross-references
* RN: R08503
* COG: COG3718

## References
* Yoshida K et al. myo-Inositol catabolism in Bacillus subtilis. J Biol Chem 283:10415-24 (2008) doi:10.1074/jbc.M708043200
